A KEGG ortholog group

## Functional classification
  KEGG Orthology (KO) > Not Included in Pathway or Brite > Unclassified: metabolism > Amino acid metabolism

This ortholog is ethanolamine utilization protein EutL.
KEGG ortholog K04026
Symbol: eutL

## Genes in model organisms
  Escherichia coli K-12 MG1655: eutL

## Cross-references
  COG: COG4816

## References
  Kofoid E et al. The 17-gene ethanolamine (eut) operon of Salmonella typhimurium encodes five homologues of carboxysome shell proteins. J Bacteriol 181:5317-29 (1999) doi:10.1128/JB.181.17.5317-5329.1999
